EC 3.1.4.41: sphingomyelin phosphodiesterase D (BRENDA) (part 2 of 3)

Ki:
- 0.00049 mM for 4-bromo-N-[(E)-(2-methyl-1H-indol-3-yl)methyleneamino]benzenesulfonamide (at 37°C, pH not specified in the publication); Loxosceles laeta [Lopes 2019]
- 0.00054 mM for 6-amino-2-((4-cyanobenzyl)thio)pyrimidin-4-yl 4-methylbenzenesulfonate (at 37°C, pH not specified in the publication); Loxosceles laeta [Lopes 2019]
- 0.00059 mM for 4-methyl-3-oxo-2-(3-pyridylmethylene)benzo[3,4-b]furan-6-yl 4-chloro-benzenesulfonate (at 37°C, pH not specified in the publication); Loxosceles laeta [Lopes 2019]

KM:
- kinetics of enzyme activity on large unilamellar vesicles, overview; Loxosceles laeta [Stock 2012]
- 0.00076 mM for sphingomyelin (at pH 7.4 and 37°C); Loxosceles intermedia [Mariutti 2017]
- 0.00082 mM for lysophosphatidylcholine (at pH 7.4 and 37°C); Loxosceles intermedia [Mariutti 2017]
- 0.02 mM for sphingomyelin (pH 7.5, 37°C); Rattus norvegicus [Hassler 2000]
- 0.022 mM for 1-O-hexadecylglycero-3-phosphocholine (pH 7.4, 37°C); Corynebacterium pseudotuberculosis [Van Meeteren 2004]
- 0.044 mM for 1-O-hexadecylglycero-3-phosphocholine (pH 7.4, 37°C); Loxosceles laeta [Van Meeteren 2004]
- 0.064 mM for sphingomyelin (37°C, pH 7.4, sphingomyelinase P2); Loxosceles intermedia [de Andrade 2006]
- 0.113 mM for sphingomyelin (37°C, pH 7.4, sphingomyelinase P1); Loxosceles intermedia [de Andrade 2006]
- 6.2 mM for sphingomyelin; Corynebacterium pseudotuberculosis [Soucek 1971]
- 8.3 mM for lysophosphatidylcholine; Corynebacterium pseudotuberculosis [Soucek 1971]

kcat:
- 0.004 s-1 for sphingomyelin (crude enzyme, in HEPES-buffered saline at 37°C); Loxosceles laeta [de Santi Ferrara 2009]
- 0.0065 s-1 for sphingomyelin (recombinant enzyme SMase I, in HEPES-buffered saline at 37°C); Loxosceles laeta [de Santi Ferrara 2009]
- 0.0175 s-1 for sphingomyelin (recombinant enzyme SMase II, in HEPES-buffered saline at 37°C); Loxosceles laeta [de Santi Ferrara 2009]
- 0.058 s-1 for sphingomyelin (37°C, pH 7.4, sphingomyelinase P1); Loxosceles intermedia [de Andrade 2006]
- 0.118 s-1 for sphingomyelin (37°C, pH 7.4, sphingomyelinase P2); Loxosceles intermedia [de Andrade 2006]

Specific activity:
- assay method; Rattus norvegicus [Hassler 2000]
- 18.3 µmol/min/mg; Loxosceles reclusa [Olvera 2006]
- 2.65 µmol/min/mg; Corynebacterium pseudotuberculosis [Soucek 1971]
- 228.2 µmol/min/mg (isoform 2); Loxosceles laeta [Olvera 2006]
- 31.5 µmol/min/mg (isoform 1); Loxosceles boneti [Olvera 2006]
- 32.5 µmol/min/mg (isoform 2); Loxosceles boneti [Olvera 2006]
- 54.3 µmol/min/mg (membrane-associated enzyme, pH 7.5, 36.5°C); Entamoeba histolytica [Vargas-Villarreal 2010]
- 56.8 µmol/min/mg (isoform 1); Loxosceles laeta [Olvera 2006]
- 84.3 µmol/min/mg (soluble enzyme, pH 7.5, 36.5°C); Entamoeba histolytica [Vargas-Villarreal 2010]

Function:
- active site structure, the highly conserved residue Trp230 is important in substrate binding, overview; Loxosceles intermedia [de Giuseppe 2011]
- highly conserved amino acids of the glycerophosphoryl diester phosphodiesterase domain of the recombinant enzyme interact with the substrate sphingomyelin and are involved in substrate recognition. Residues D259 and S262 form part of the catalytic pocket, and they have an important role in substrate recognition and maintenance of the electronegative net charge which sustains the interaction with sphingomyelin; Loxosceles laeta [Catalan 2014]
- evolution (the enzyme belongs to the the family of phospholipases D, PLD); Loxosceles laeta [Catalan 2014]
- physiological function (Arcanobacterium haemolyticum utilizes phospholipase D to mediate its uptake into non-phagocytic cell. The sphingomyelinase activity of phospholipase D is necessary to increase bacterial adherence to Detroit 562 cells); Arcanobacterium haemolyticum [Gellings 2019]
- physiological function (in loxoscelism, the enzyme increases the expression/secretion of matrix metalloproteinases MMP2 and MMP9 and also stimulates the expression of MMP7 (matrilysin-1), which is associated with keratinocyte cell death); Loxosceles laeta [Correa 2016]
- physiological function (phospholipases D are the major dermonecrotic component of Loxosceles intermedia venom and catalyze the hydrolysis of phospholipids, resulting in the formation of lipid mediators such as ceramide-1-phosphate and lysophosphatidic acid which can induce pathological and biological responses); Loxosceles intermedia [Ullah 2011]
- physiological function (the activity of sphingomyelinase D is clearly influenced by the supramolecular organization of its substrate in membranes and, in situ ceramide-1-phosphate generation by enzymatic activity profoundly alters the lateral structure and morphology of the target membranes); Loxosceles laeta [Stock 2012]
- physiological function (the endogenous metalloprotease of the adamalysin (ADAM) family is activated by the sphingomyelinase D in the venom, the metalloprotease induces the activation of cleavage of pro-inflammatory agent C5a at two sites, resulting in the release of the extracellular N-terminus. That way the spider venom reduces expression and function of the C5a receptor, a component of the complement system, overview); Loxosceles sp. [van den Berg 2012]
- physiological function (the enzymatic activity of phospholipase D is necessary to promote hemolysis by arcanolysin, produced by the human pathogen Arcanobacterium haemolyticum. Incubating phospholipase D with erythrocytes corresponds with an increase in the amount of arcanolysin bound to host membranes); Arcanobacterium haemolyticum [Gellings 2018a]
- physiological function (the enzyme activity is necessary to promote arcanolysin-mediated hemolysis of erythrocytes in both time- and concentration-dependent manners); Arcanobacterium haemolyticum [Gellings 2018b]
- physiological function (the enzyme inhibits store-operated Ca2+ entry in T lymphocytes by suppressing ORAI current. Corynebacterium pseudotuberculosis has the ability to suppress the activity of the store-operated Ca2+ entry channel Orai1 with the enzyme to create an acquired, chronic severe combined immunodeficiency-like condition that allows persistent infection); Corynebacterium pseudotuberculosis [Combs 2015]
- physiological function (the enzyme is a toxic component of Loxosceles venom that activates human blood leukocytes in a partially complement-dependent manner, which can contribute to the systemic inflammation that follows envenomation by the spider); Loxosceles intermedia [Manzoni-de-Almeida 2018]
- physiological function (the enzyme is responsible for the dermonecrosis and systemic effects observed in loxoscelism); Loxosceles reclusa, Loxosceles laeta, Loxosceles intermedia, Loxosceles boneti, Loxosceles arizonica, Loxosceles gaucho, Loxosceles apachea, Loxosceles sabina, Loxosceles deserta, Loxosceles amazonica, Loxosceles rufescens, Loxosceles spadicea, Loxosceles hirsuta, Loxosceles spinulosa, Loxosceles similis, Loxosceles variegata, Loxosceles sp. 4 GJB-2008, Loxosceles aff. spinulosa GJB-2008, Loxosceles adelaida, Loxosceles cf. spinulosa GJB-2008 [Pedroso 2015]
- physiological function (the reaction products of the enzyme promote cell migration and inflammation); Corynebacterium ulcerans, Corynebacterium pseudotuberculosis, Loxosceles reclusa, Arcanobacterium haemolyticum, Loxosceles laeta, Loxosceles intermedia, Loxosceles arizonica, Loxosceles gaucho, Loxosceles rufescens, Photobacterium damselae subsp. damselae [Rivera 2015]
- physiological function (toxin phospholipases-D in the venom of Loxosceles spiders is the main responsible for local and systemic effects observed in the loxoscelism); Loxosceles laeta [Catalan 2011]

Localisation:
- extracellular; Rhodococcus equi, Loxosceles intermedia, Loxosceles laeta, Loxosceles gaucho, Loxosceles similis, Loxosceles sp., Loxosceles reclusa, Loxosceles arizonica [Linder 1982, Ullah 2011, de Giuseppe 2011, Catalan 2011, Gomes 2011, Ullah 2014, van den Berg 2012, Stock 2012, Lajoie 2013]
- membrane (associated to); Rattus norvegicus [Hassler 2000]
- membrane (associated, SMase-C activity is detected in soluble and particulate fractions); Entamoeba histolytica [Vargas-Villarreal 2010]
- plasma membrane; Loxosceles reclusa [Dragulev 2007]
- plasma membrane (in the outer leaflet of the plasma membrane); Loxosceles sp. [van Meeteren 2007]
- soluble (SMase-C activity is detected in soluble and particulate fractions); Entamoeba histolytica [Vargas-Villarreal 2010]

Source tissue:
- brain; Rattus norvegicus [Hassler 2000]
- fibroblast; Loxosceles reclusa, Loxosceles sp. [Dragulev 2007, van Meeteren 2007]
- trophozoite; Entamoeba histolytica [Vargas-Villarreal 2010]
- venom; Loxosceles laeta, Loxosceles intermedia, Loxosceles arizonica, Loxosceles reclusa, Loxosceles boneti, Loxosceles gaucho, Sicarius hahni, Sicarius patagonicus, Loxosceles apachea, Loxosceles sabina, Loxosceles deserta, Loxosceles amazonica, Loxosceles rufescens, Loxosceles spadicea, Loxosceles hirsuta, Loxosceles vonwredei, Loxosceles spinulosa, Loxosceles speluncarum, Sicarius damarensis, Sicarius dolichocephalus, Sicarius albospinosus, Sicarius rugosus, Sicarius cf. hahni GJB-2008, Loxosceles similis, Loxosceles sp., Loxosceles variegata, Loxosceles sp. 4 GJB-2008, Loxosceles aff. spinulosa GJB-2008, Loxosceles adelaida, Loxosceles cf. spinulosa GJB-2008 [Murakami 2006, Murakami 2005, Paixao-Cavalcante 2006, Tambourgi 2007, Binford 2005, Ramos-Cerrillo 2005, de Andrade 2006, de Almeida 2008, Binford 2009, de Santi Ferrara 2009, Zobel-Thropp 2010, Ullah 2011, de Giuseppe 2011, Catalan 2011, Gomes 2011, Ullah 2014, van den Berg 2012, Stock 2012, Lajoie 2013, Pedroso 2015, Lopes 2019, Manzoni-de-Almeida 2018, Correa 2016, Rivera 2015, Oliveira 2016]
- venom gland; Loxosceles reclusa [Forrester 1978, Kurpiewski 1981, Gates 1990, Merchant 1997]

Post-translational modification:
- glycoprotein; Corynebacterium pseudotuberculosis [Onon 1979]

Variants:
- D259G (site-directed mutagenesis, the mutant shows highly reduced sphingomyelinase and hemolytic activity compared to the wild type enzyme, the interaction with sphingomyelin is strongly reduced); Loxosceles laeta [Catalan 2014]
- D269G (site-directed mutagenesis, the mutant shows reduced sphingomyelinase, but unaltered hemolytic activity compared to the wild type enzyme); Loxosceles laeta [Catalan 2014]
- H12A (mice are exposed to recombinant wild-type phospholipase-D, or to an isoform with a H12A mutation in the catalytic domain resulting in no phospholipasic activity. Renal biopsies from mice treated with the wild-type toxin show glomerular edema, erythrocytes and collapse of Bowmans space, edema and deposition of proteinaceous material within the tubular lumen. An absence of nephrotoxicity is shown in mice treated with the mutated toxin. Analyses of urine and blood show that wild type toxin induces hematuria and elevation of blood urea, while treatment with mutated toxin causes no changes. Mouse lethality experiments also show oliguria and mortality after treatment with wild-type toxin, but not following exposure to the mutated toxin. Wild-type toxin treatment causes cytoplasmic vacuolization, impaired spreading, reduction of cellular viability, and cell-cell and cell-substratum detachment in MDCK cells, while treatment with mutated isoform has no effect); Loxosceles intermedia [Kusma 2008]
- H12A (site-directed mutagenesis); Loxosceles intermedia [Ullah 2011]
- H47N (inactive mutant); Loxosceles reclusa, Loxosceles laeta, Loxosceles arizonica [Lajoie 2013]
- H49A (about 65% of wild-type activity); Arcanobacterium haemolyticum [Gellings 2018a]
- H49A (the mutant shows reduced activity compared to the wild type enzyme); Arcanobacterium haemolyticum [Gellings 2018b]
- N68A (about 50% of wild-type activity); Arcanobacterium haemolyticum [Gellings 2018a]
- N68A (the mutant shows reduced activity compared to the wild type enzyme); Arcanobacterium haemolyticum [Gellings 2018b]
- P43A (about 60% of wild-type activity); Arcanobacterium haemolyticum [Gellings 2018a]
- P43A (the mutant shows reduced activity compared to the wild type enzyme); Arcanobacterium haemolyticum [Gellings 2018b]
- P43A/H49A (about 15% of wild-type activity); Arcanobacterium haemolyticum [Gellings 2018a]
- P43A/H49A (the mutant shows strongly reduced activity compared to the wild type enzyme); Arcanobacterium haemolyticum [Gellings 2018b]
- P43A/Y45A (about 15% of wild-type activity); Arcanobacterium haemolyticum [Gellings 2018a]
- P43A/Y45A (the mutant shows strongly reduced activity compared to the wild type enzyme); Arcanobacterium haemolyticum [Gellings 2018b]
- S257A (site-directed mutagenesis, the mutant shows reduced sphingomyelinase, but unaltered hemolytic activity compared to the wild type enzyme); Loxosceles laeta [Catalan 2014]
- S262A (site-directed mutagenesis, the mutant shows reduced sphingomyelinase and hemolytic activity compared to the wild type enzyme); Loxosceles laeta [Catalan 2014]
- T275A (about 80% of wild-type activity); Arcanobacterium haemolyticum [Gellings 2018a]
- T275A (the mutant shows reduced activity compared to the wild type enzyme); Arcanobacterium haemolyticum [Gellings 2018b]
- W256S (site-directed mutagenesis, the mutant shows reduced sphingomyelinase and hemolytic activity compared to the wild type enzyme, the interaction with sphingomyelin is strongly reduced); Loxosceles laeta [Catalan 2014]
- Y45A (about 50% of wild-type activity); Arcanobacterium haemolyticum [Gellings 2018a]
- Y45A (the mutant shows reduced activity compared to the wild type enzyme); Arcanobacterium haemolyticum [Gellings 2018b]
- Y45A/H49A (about 15% of wild-type activity); Arcanobacterium haemolyticum [Gellings 2018a]
- Y45A/H49A (the mutant shows strongly reduced activity compared to the wild type enzyme); Arcanobacterium haemolyticum [Gellings 2018b]

Subunits:
- structure molecular modeling, overview; Loxosceles intermedia [de Giuseppe 2011]
- x * 30000, SDS-PAGE; Corynebacterium pseudotuberculosis, Arcanobacterium haemolyticum [Mariutti 2017, Gellings 2018b]
- x * 32000, recombinant isoform RecPLD1, SDS-PAGE; Hemiscorpius lepturus [Torabi 2017]
- x * 32720, recombinant isoform RecPLD1, calculated from amino acid sequence; Hemiscorpius lepturus [Torabi 2017]
- homodimer (2 * 32000-35000, SDS-PAGE); Loxosceles intermedia, Loxosceles gaucho, Loxosceles laeta [de Almeida 2008]
- tetramer (4 * 32000, SDS-PAGE); Loxosceles reclusa [Kurpiewski 1981]

Molecular weight:
- 32000-35000 Da, SDS-PAGE; Loxosceles intermedia [Felicori 2006]
- 14500 Da (sedimentation equilibrium centrifugation); Corynebacterium pseudotuberculosis [Onon 1979]
- 16000 Da (gel filtration); Corynebacterium pseudotuberculosis [Truett III 1993]
- 31000 Da (SDS-PAGE); Corynebacterium pseudotuberculosis [Truett III 1993, Songer 1990]
- 32000 Da (4 * 32000, SDS-PAGE); Loxosceles reclusa [Kurpiewski 1981]
- 32760 Da (mass spectrometry); Loxosceles intermedia [Felicori 2006]
- 34000 Da (SDS-PAGE); Loxosceles reclusa [Gates 1990]
- 35000 Da (His6-tagged protein Smase II, SDS-PAGE); Loxosceles laeta [de Santi Ferrara 2009]
- 52000 Da (gel filtration); Photobacterium damselae [Truett III 1993]
- 64000-70000 Da (SDS-PAGE); Loxosceles intermedia, Loxosceles gaucho, Loxosceles laeta [de Almeida 2008]
- 69000 Da (SDS-PAGE); Photobacterium damselae [Truett III 1993]

pH optimum:
- 7.4; Corynebacterium pseudotuberculosis, Loxosceles intermedia [Mariutti 2017]
- 7.4 (assay at); Loxosceles laeta, Loxosceles intermedia, Loxosceles gaucho, Loxosceles similis [Gomes 2011, Stock 2012]
- 7.5; Entamoeba histolytica [Vargas-Villarreal 2010]
- 7.6-8; Corynebacterium pseudotuberculosis [Soucek 1971]
- 8 (assay at); Loxosceles reclusa, Loxosceles laeta, Loxosceles arizonica [Lajoie 2013]

pH range:
- 3-10 (activity range); Entamoeba histolytica [Vargas-Villarreal 2010]

Temperature optimum:
- 22 °C (assay at); Loxosceles laeta [Stock 2012]
- 36.5 °C (assay at); Entamoeba histolytica [Vargas-Villarreal 2010]
- 37 °C (assay at); Loxosceles intermedia, Loxosceles laeta, Loxosceles gaucho, Loxosceles similis, Loxosceles reclusa, Loxosceles arizonica [Kusma 2008, Gomes 2011, Lajoie 2013]

pI:
- 7.8 (recombinant isoform RecPLD1, calculated from amino acid sequence); Hemiscorpius lepturus [Torabi 2017]

Stability:
- treatment of the venom with hyperbaric oxygen does not inactivate the enzyme activity; Loxosceles reclusa [Merchant 1997]

Crystal structure:
- hanging drop vapor diffusion method. crystal structure determined ar 1.75 A resolution using the quick cryo-soaking technique. The enzyme folds as an (alpha/beta)8 barrel, the interfacial and catalytic sites encompass hydrophobic loops and a negatively charged surface; Loxosceles laeta [Murakami 2005]
- hanging-drop vapour-diffusion method. Crystal structure of the sulfate free enzyme determined at 1.85 A resolution. The metal ion is tetrahedrally coordinated instead of the trigonal-bipyramidal coordination observed in the sulfate bound form; Loxosceles laeta [Murakami 2006]
- purified PLD, sitting drop vapor diffusion method, 0.002 ml of 17 mg/ml protein solution is mixed with 0.002 ml of reservoir solution containing 0.1 M Tris-HCl, pH 7.5, 40% v/v PEG 200, and equilibration over 1 ml reservoir solution, 18°C, X-ray diffraction structure determination and analysis at 1.7 A resolution; Loxosceles intermedia [de Giuseppe 2011]
- purified recombinant enzyme, hanging drop vapour diffusion method, mixxing of 0.001 ml of 15 mg/ml protein in phosphate buffer, pH 7.0, with 0.001 ml reservoir solution containing 0.1 M Tris-HCl, pH 8.2, 22% PEG 10000, equilibration against 0.5 ml reservoir solution, 18°C, X-ray diffraction structure determination and anaysis at 2.6 A resolution; Loxosceles gaucho [Ullah 2014]
- purified recombinant wild-type and H12A mutant enzymes, 0.002 ml of protein solution containing 17 mg/ml wild type enzyme and 9 mg/ml H12A mutant, respectively, are mixed with 0.002 ml of reservoir solution containing 0.1 M Tris-HCl, pH 7.5, 40% v/v PEG 200 for the wild-type enzyme, and 0.1 M Tris-HCl, pH 7.5 and 35% v/v PEG 200 for the H12A mutant, equilibration over 1 ml reservoir solution, X-ray diffraction structure determination and analysis at 1.95 and 1.6 A resolution, respectively; Loxosceles intermedia [Ullah 2011]

Cloning:
- enzyme expression in Escherichia coli strain BL21(DE3)pLysS; Loxosceles intermedia [de Giuseppe 2011]
- evolutionary insights from cDNA sequences and gene structure; Loxosceles arizonica [Binford 2005]
- expressed as a His-tagged fusion protein; Loxosceles intermedia [Kusma 2008]
- expressed in Escherichia coli; Loxosceles laeta [de Santi Ferrara 2009]
- expressed in Escherichia coli BL21(DE3) cells; Hemiscorpius lepturus [Torabi 2017]
- expressed in Escherichia coli BL21(DE3)RIL cells; Corynebacterium pseudotuberculosis, Loxosceles intermedia [Mariutti 2017]
- expressed in Escherichia coli DH5alpha cells; Arcanobacterium haemolyticum [Gellings 2019]
- expressed in Escherichia coli Top10F' cells; Arcanobacterium haemolyticum [Gellings 2018b]
- expression in Escherichia coli; Photobacterium damselae, Corynebacterium pseudotuberculosis, Loxosceles intermedia, Loxosceles reclusa, Loxosceles laeta, Loxosceles boneti [Truett III 1993, Songer 1990, Tambourgi 2007, Olvera 2006]
- expression of His6-tagged wild-type and mutant H12A phospholipase Ds in Escherichia coli strain BL21(DE3); Loxosceles intermedia [Ullah 2011]
- gene LiD1, expression in Escherichia coli strain BL21(DE3); Loxosceles intermedia [Gomes 2011]
- isozymes LIPLD1 and LIPLD2, DNA and amino acid sequence determination and analysis, sequence comparisons and phylogenetic analysis, expression in Escherichia coli strain BL21 (DE3); Loxosceles laeta [Catalan 2011]
- LiD1 cDNA was subcloned in pET11a and expressed in Escherichia coli, no sphingomyelinase activity found; Loxosceles intermedia [Felicori 2006]
- recombinant expression in Escherichia coli strain BL21 Star(DE3)pLysS; Loxosceles gaucho [Ullah 2014]
- recombinant expression of N-terminally His-tagged recombinant enzyme in Escherichia coli strain BL21(lDE3); Loxosceles reclusa, Loxosceles laeta, Loxosceles arizonica [Lajoie 2013]

References:
[Soucek 1971] Soucek, A.; Michalec, C.; Souckova, A. Identification and characterization of a new enzyme of the group "phospholipase D" isolated from Corynebacterium ovis (1971), Biochim. Biophys. Acta, 227, 116-128.
[Forrester 1978] Forrester, L.J.; Barrett, J.T.; Campbell, B.J. Red blood cell lysis induced by the venom of brown recluse spider (1978), Arch. Biochem. Biophys., 187, 355-365.
[Onon 1979] Onon, E.O. Purification and partial characterization of the exotoxin of Corynebacterium ovis (1979), Biochem. J., 177, 181-186.
[Kurpiewski 1981] Kurpiewski, G.; Forrester, L.J.; Barrett, J.T.; Campbell, B.J. Platelet aggregation and sphingomyelinase D activity of a purified toxin from the venom of Loxosceles rescula (1981), Biochim. Biophys. Acta, 678, 467-476.
[Linder 1982] Linder, R; Bernheimer, A.W. Enzymatic oxidation of membrane cholesterol in relation to lysis of sheep erythrocytes by corynebacterial enzymes (1982), Arch. Biochem. Biophys., 213, 395-404.
[Truett III 1993] Truett III, A.P.; King, L.E. Sphingomyelinase D: A pathogenic agent produced by bacteria and arthropods (1993), Adv. Lipid Res., 26, 275-291.
[Songer 1990] Songer, J.G.; Libby, S.J.; Iandolo, J.J.; Cuevas, W.A. Cloning and expression of the phospholipase D gene from Corynebacterium pseudotuberculosis in Escherichia coli (1990), Infect. Immun., 58, 131-136.
[Gates 1990] Gates, C.A.; Rees, R.S. Serum amyloid P component: its role in platelet activation stimulated by sphingomyelinase D purified from the venom of the brown recluse spider (Loxosceles reclusa) (1990), Toxicon, 28, 1303-1315.
[Merchant 1997] Merchant, M.L.; Hinton, J.F.; Geren, C.R. Effect of hyperbaric oxygen on sphingomyelinase D activity of brown recluse spider (Loxosceles reclusa) venom as studied by 31P nuclear magnetic resonance spectroscopy (1997), Am. J. Trop. Med. Hyg., 56, 335-338.
[Van Meeteren 2004] Van Meeteren, L.A.; Frederiks, F.; Giepmans, B.N.G.; Pedrosa, M.F.F.; Billington, S.J.; Jost, B.H.; Tambourgi, D.V.; Moolenaar, W.H. Spider and bacterial sphingomyelinases D target cellular lysophosphatidic acid receptors by hydrolyzing lysophosphatidylcholine (2004), J. Biol. Chem., 279, 10833-10836.
[Hassler 2000] Hassler, D.F.; Laethem, R.M.; Smith, G.K. A high throughput sphingomyelinase assay (2000), Methods Enzymol., 311, 176-184.
[Murakami 2006] Murakami, M.T.; Fernandes-Pedrosa, M.F.; de Andrade, S.A.; Gabdoulkhakov, A.; Betzel, C.; Tambourgi, D.V.; Arni, R.K. Structural insights into the catalytic mechanism of sphingomyelinases D and evolutionary relationship to glycerophosphodiester phosphodiesterases (2006), Biochem. Biophys. Res. Commun., 342, 323-329.
[Murakami 2005] Murakami, M.T.; Fernandes-Pedrosa, M.F.; Tambourgi, D.V.; Arni, R.K. Structural basis for metal ion coordination and the catalytic mechanism of sphingomyelinases D (2005), J. Biol. Chem., 280, 13658-13664.
[Paixao-Cavalcante 2006] Paixao-Cavalcante, D.; van den Berg, C.W.; de Freitas Fernandes-Pedrosa, M.; Goncalves de Andrade, R.M.; Tambourgi, D.V. Role of matrix metalloproteinases in HaCaT keratinocytes apoptosis induced by loxosceles venom sphingomyelinase D (2006), J. Invest. Dermatol., 126, 61-68.
[Tambourgi 2007] Tambourgi, D.V.; Pedrosa, M.F.; de Andrade, R.M.; Billington, S.J.; Griffiths, M.; van den Berg, C.W. Sphingomyelinases D induce direct association of C1q to the erythrocyte membrane causing complement mediated autologous haemolysis (2007), Mol. Immunol., 44, 576-582.
[Binford 2005] Binford, G.J.; Cordes, M.H.; Wells, M.A. Sphingomyelinase D from venoms of Loxosceles spiders: evolutionary insights from cDNA sequences and gene structure (2005), Toxicon, 45, 547-560.
[Ramos-Cerrillo 2005] Ramos-Cerrillo, B.; Olvera, A.; Odell, G.V.; Zamudio, F.; Paniagua-Solis, J.; Alagon, A.; Stock, R.P. Genetic and enzymatic characterization of sphingomyelinase D isoforms from the North American fiddleback spiders Loxosceles boneti and Loxosceles reclusa. [Erratum to document cited in CA141:421209] (2005), Toxicon, 46, 241.
[de Andrade 2006] de Andrade, S.A.; Murakami, M.T.; Cavalcante, D.P.; Arni, R.K.; Tambourgi, D.V. Kinetic and mechanistic characterization of the sphingomyelinases D from Loxosceles intermedia spider venom (2006), Toxicon, 47, 380-386.
[Dragulev 2007] Dragulev, B.; Bao, Y.; Ramos-Cerrillo, B.; Vazquez, H.; Olvera, A.; Stock, R.; Algaron, A.; Fox, J.W. Upregulation of IL-6, IL-8, CXCL1, and CXCL2 Dominates Gene Expression in Human Fibroblast Cells Exposed to Loxosceles reclusa Sphingomyelinase D: Insights into Spider Venom Dermonecrosis (2007), J. Invest. Dermatol., 127, 1264-1266.
[van Meeteren 2007] van Meeteren, L.A.; Stortelers, C.; Moolenaar, W.H. Upregulation of Cytokine Expression in Fibroblasts Exposed to Loxosceles Sphingomyelinase D: What is the Trigger? (2007), J. Invest. Dermatol., 127, 1266-1267.
[Felicori 2006] Felicori, L.; Araujo, S.C.; de Avila, R.A.; Sanchez, E.F.; Granier, C.; Kalapothakis, E.; Chavez-Olortegui, C. Functional characterization and epitope analysis of a recombinant dermonecrotic protein from Loxosceles intermedia spider (2006), Toxicon, 48, 509-519.
[Olvera 2006] Olvera, A.; Ramos-Cerrillo, B.; Estevez, J.; Clement, H.; de Roodt, A.; Paniagua-Solis, J.; Vazquez, H.; Zavaleta, A.; Arruz, M.S.; Stock, R.P.; Alagon, A. North and South American Loxosceles spiders: development of a polyvalent antivenom with recombinant sphingomyelinases D as antigens (2006), Toxicon, 48, 64-74.
[de Almeida 2008] de Almeida, D.M.; Fernandes-Pedrosa, M.d.e..F.; de Andrade, R.M.; Marcelino, J.R.; Gondo-Higashi, H.; de Azevedo, I.d.e..L.; Ho, P.L.; van den Berg, C.; Tambourgi, D.V. A new anti-loxoscelic serum produced against recombinant sphingomyelinase D: results of preclinical trials (2008), Am. J. Trop. Med. Hyg., 79, 463-470.
[Kusma 2008] Kusma, J.; Chaim, O.M.; Wille, A.C.; Ferrer, V.P.; Sade, Y.B.; Donatti, L.; Gremski, W.; Mangili, O.C.; Veiga, S.S. Nephrotoxicity caused by brown spider venom phospholipase-D (dermonecrotic toxin) depends on catalytic activity (2008), Biochimie, 90, 1722-1736.
[Binford 2009] Binford, G.J.; Bodner, M.R.; Cordes, M.H.; Baldwin, K.L.; Rynerson, M.R.; Burns, S.N.; Zobel-Thropp, P.A. Molecular evolution, functional variation, and proposed nomenclature of the gene family that includes sphingomyelinase D in sicariid spider venoms (2009), Mol. Biol. Evol., 26, 547-566.
[de Santi Ferrara 2009] de Santi Ferrara, G.I.; Fernandes-Pedrosa, M.D.; Junqueira-de-Azevedo, I.D.; Goncalves-de-Andrade, R.M.; Portaro, F.C.; Manzoni-de-Almeida, D.; Murakami, M.T.; Arni, R.K.; van den Berg, C.W.; Ho, P.L.; Tambourgi, D.V. SMase II, a new sphingomyelinase D from Loxosceles laeta venom gland: Molecular cloning, expression, function and structural analysis (2009), Toxicon, 53, 743-753.
[Zobel-Thropp 2010] Zobel-Thropp, P.A.; Bodner, M.R.; Binford, G.J. Comparative analyses of venoms from American and African Sicarius spiders that differ in sphingomyelinase D activity (2010), Toxicon, 55, 1274-1282.
[Ullah 2011] Ullah, A.; de Giuseppe, P.O.; Murakami, M.T.; Trevisan-Silva, D.; Wille, A.C.; Chaves-Moreira, D.; Gremski, L.H.; da Silveira, R.B.; Sennf-Ribeiro, A.; Chaim, O.M.; Veiga, S.S.; Arni, R.K. Crystallization and preliminary X-ray diffraction analysis of a class II phospholipase D from Loxosceles intermedia venom (2011), Acta Crystallogr. Sect. F, 67, 234-236.
[de Giuseppe 2011] de Giuseppe, P.O.; Ullah, A.; Silva, D.T.; Gremski, L.H.; Wille, A.C.; Chaves Moreira, D.; Ribeiro, A.S.; Chaim, O.M.; Murakami, M.T.; Veiga, S.S.; Arni, R.K. Structure of a novel class II phospholipase D: catalytic cleft is modified by a disulphide bridge (2011), Biochem. Biophys. Res. Commun., 409, 622-627.
[Vargas-Villarreal 2010] Vargas-Villarreal, J.; Palacios-Corona, R.; Hernandez-Luna, C.; Mata-Cardenas, B.D.; Torres de la Cruz, V.M.; Cortes-Gutierrez, E.I.; Gonzalez-Salazar, F.; Garza-Gonzalez, J.N.; Escobedo-Guajardo, B.L.; Said-Fernandez, S. Entamoeba histolytica: soluble and membrane-associated neutral sphingomyelinase-C and other unidentified esterase activity (2010), Exp. Parasitol., 125, 394-399.
[Catalan 2011] Catalan, A.; Cortes, W.; Sagua, H.; Gonzalez, J.; Araya, J.E. Two new phospholipase D isoforms of Loxosceles laeta: Cloning, heterologous expression, functional characterization, and potential biotechnological application (2011), J. Biochem. Mol. Toxicol., 25, 393-403.
[Gomes 2011] Gomes, M.T.; Guimaraes, G.; Frezard, F.; Kalapothakis, E.; Minozzo, J.C.; Chaim, O.M.; Veiga, S.S.; Oliveira, S.C.; Chavez-Olortegui, C. Determination of sphingomyelinase-D activity of Loxosceles venoms in sphingomyelin/cholesterol liposomes containing horseradish peroxidase (2011), Toxicon, 57, 574-579.
[Ullah 2014] Ullah, A.; Magalhaes, G.S.; Masood, R.; Mariutti, R.B.; Coronado, M.A.; Murakami, M.T.; Barbaro, K.C.; Arni, R.K. Crystallization and preliminary X-ray diffraction analysis of a novel sphingomyelinase D from Loxosceles gaucho venom (2014), Acta Crystallogr. Sect. F, 70, 1418-1420.
[van den Berg 2012] van den Berg, C.W.; Goncalves-de-Andrade, R.M.; Okamoto, C.K.; Tambourgi, D.V. C5a receptor is cleaved by metalloproteases induced by sphingomyelinase D from Loxosceles spider venom (2012), Immunobiology, 217, 935-941.
[Stock 2012] Stock, R.P.; Brewer, J.; Wagner, K.; Ramos-Cerrillo, B.; Duelund, L.; Jernsh?j, K.D.; Olsen, L.F.; Bagatolli, L.A. Sphingomyelinase D activity in model membranes: structural effects of in situ generation of ceramide-1-phosphate (2012), PLoS ONE, 7, e36003.
[Lajoie 2013] Lajoie, D.M.; Zobel-Thropp, P.A.; Kumirov, V.K.; Bandarian, V.; Binford, G.J.; Cordes, M.H. Phospholipase D toxins of brown spider venom convert lysophosphatidylcholine and sphingomyelin to cyclic phosphates (2013), PLoS ONE, 8, e72372.
[Catalan 2014] Catalan, A.; Cortes, W.; Munoz, C.; Araya, J.E. Tryptophan and aspartic acid residues present in the glycerophosphoryl diester phosphodiesterase (GDPD) domain of the Loxosceles laeta phospholipase D are essential for substrate recognition (2014), Toxicon, 81, 43-47.
[Pedroso 2015] Pedroso, A.; Matioli, S.R.; Murakami, M.T.; Pidde-Queiroz, G.; Tambourgi, D.V. Adaptive evolution in the toxicity of a spiders venom enzymes (2015), BMC Evol. Biol., 15, 290 .
[Gellings 2019] Gellings, P.S.; McGee, D.J. Arcanobacterium haemolyticum utilizes both phospholipase D and arcanolysin to mediate its uptake into non-phagocytic cells (2019), Infect. Immun., 87, e00832-18 .
[Mariutti 2017] Mariutti, R.B.; Chaves-Moreira, D.; Vuitika, L.; Caruso, I.P.; Coronado, M.A.; Azevedo, V.A.; Murakami, M.T.; Veiga, S.S.; Arni, R.K. Bacterial and arachnid sphingomyelinases D comparison of biophysical and pathological activities (2017), J. Cell. Biochem., 118, 2053-2063 .
[Lopes 2019] Lopes, P.H.; Murakami, M.T.; Portaro, F.C.V.; Mesquita Pasqualoto, K.F.; van den Berg, C.; Tambourgi, D.V. Targeting Loxosceles spider sphingomyelinase D with small-molecule inhibitors as a potential therapeutic approach for loxoscelism (2019), J. Enzyme Inhib. Med. Chem., 34, 310-321 .
[Combs 2015] Combs, D.J.; Lu, Z. Sphingomyelinase D inhibits store-operated Ca2+ entry in T lymphocytes by suppressing ORAI current (2015), J. Gen. Physiol., 146, 161-172 .
[Manzoni-de-Almeida 2018] Manzoni-de-Almeida, D.; Squaiella-Baptistao, C.C.; Lopes, P.H.; van den Berg, C.W.; Tambourgi, D.V. Loxosceles venom sphingomyelinase D activates human blood leukocytes Role of the complement system (2018), Mol. Immunol., 94, 45-53 .
[Correa 2016] Correa, M.A.; Okamoto, C.K.; Goncalves-de-Andrade, R.M.; van den Berg, C.W.; Tambourgi, D.V. Sphingomyelinase D from Loxosceles laeta venom induces the expression of MMP7 in human keratinocytes contribution to dermonecrosis (2016), PLoS ONE, 11, e0153090 .
[Gellings 2018a] Gellings, P.; McGee, D. Arcanobacterium haemolyticum phospholipase D enzymatic activity promotes the hemolytic activity of the cholesterol-dependent cytolysin arcanolysin (2018), Toxins, 10, 213 .
[Gellings 2018b] Gellings, P.S.; McGee, D.J. Arcanobacterium haemolyticum phospholipase D enzymatic activity promotes the hemolytic activity of the cholesterol-dependent cytolysin arcanolysin (2018), Toxins, 10, E213 .
[Rivera 2015] Rivera, I.G.; Ordonez, M.; Presa, N.; Gomez-Larrauri, A.; Simon, J.; Trueba, M.; Gomez-Munoz, A. Sphingomyelinase D/ceramide 1-phosphate in cell survival and inflammation (2015), Toxins, 7, 1457-1466 .
[Torabi 2017] Torabi, E.; Behdani, M.; Chafi, M.H.; Moazzami, R.; Sabatier, J.M.; Khalaj, V.; Shahbazzadeh, D.; Bagheri, K.P. Characteristics and lethality of a novel recombinant dermonecrotic venom phospholipase D from Hemiscorpius lepturus (2017), Toxins, 9, E102 .
[Oliveira 2016] Oliveira, C.F.; Vilela, A.; Coura, L.A.; Rodrigues, F.T.; Nagem, R.A.; Chavez-Olortegui, C.; Maioli, T.U.; Felicori, L.F. Protective antibodies against a sphingomyelinase D from Loxosceles intermedia spider venom elicited in mice with different genetic background (2016), Vaccine, 34, 3828-3834 .